Targeting Adrenergic Receptors in Metabolic Therapies for Heart Failure
Targeting Adrenergic Receptors in Metabolic Therapies for Heart Failure. Dianne M. Perez. Int J Mol Sci. 2021 Jun;22(11):5783. PMC8198887, F1

Adrenergic pathways that affect glucose utilization in the cardiac myocyte, showing glycolysis, glucose oxidation inside the mitochondrion, and the alternative pentose phosphate pathway (PPP). AC, adenylate cyclase; ADP, adenosine diphosphate; AMPK, AMP-activated protein kinase; AR, adrenergic receptor; ATP, adenosine triphosphate; CoA, coenzyme A; cAMP, cyclic adenosine monophosphate; FAD, flavin adenine dinucleotide; GLUT, Glucose transporter; IMM, inner mitochondrial membrane; IP3, inositol triphosphate; OMM, outer mitochondrial membrane; PFK, phosphofructokinase; PKC, protein kinase C; PLC, phospholipase C; PPAR, peroxisome proliferator-activated receptor; NAD, nicotinamide adenine dinucleotide; NADP, nicotinamide adenine dinucleotide phosphate; ROS, reactive oxygen species; TCA, tricarboxylic acid cycle.
